Curated chemical-gene interactions, Comparative Toxicogenomics Database
Organism: Homo sapiens

The compound results in increased expression of protein:
- BAX, HMOX1, NFE2L2, NFKBIA (PMID 20131233)
- CDKN1A, TP53 (PMID 10642304)
- SIRT1 (PMID 18556572)

The compound results in decreased expression of protein:
- CCNA2, E2F1, E2F2, PCNA (PMID 15723965)
- BCL2 (PMID 20131233)

The compound results in increased activity of protein:
- CASP3 (PMID 20131233)
- CASP9 (PMID 35920412)
- CFTR (PMID 12714375)
- PPARG (PMID 21660147)

The compound results in increased phosphorylation of protein:
- AKT1, NOS3 (PMID 18556572)

The compound results in increased expression of mRNA:
- BAX (PMID 35920412)
- HMOX1 (PMID 20131233)

The compound results in increased localization of protein:
- AIFM1 (PMID 20131233)

The compound results in decreased susceptibility to protein:
- TNF (PMID 21660147)

Interactions in context:
- [Meloxicam co-treated with the compound] results in decreased expression of ABL1 protein (PMID 35920412)
- the compound inhibits the reaction [TNF results in decreased phosphorylation of AKT1 protein] (PMID 12807996)
- iberiotoxin inhibits the reaction [the compound inhibits the reaction [TNF results in decreased phosphorylation of AKT1 protein]] (PMID 12807996)
- [Meloxicam co-treated with the compound] results in decreased phosphorylation of AKT1 protein (PMID 35920412)
- paxilline inhibits the reaction [the compound inhibits the reaction [TNF results in decreased phosphorylation of AKT1 protein]] (PMID 12807996)
- PTEN affects the reaction [the compound inhibits the reaction [TNF results in decreased phosphorylation of AKT1 protein]] (PMID 12807996)
- PTEN affects the reaction [iberiotoxin inhibits the reaction [the compound inhibits the reaction [TNF results in decreased phosphorylation of AKT1 protein]]] (PMID 12807996)
- [the compound co-treated with Meloxicam] results in increased expression of BAX mRNA (PMID 35920412)
- the compound inhibits the reaction [Lipopolysaccharides results in increased expression of BAX protein] (PMID 16822680)
- the compound inhibits the reaction [Lipopolysaccharides results in decreased expression of BCL2 protein] (PMID 16822680)
- KT 5720 inhibits the reaction [the compound results in increased activity of CASP3 protein] (PMID 20131233)
- [Meloxicam co-treated with the compound] results in increased activity of CASP3 protein (PMID 35920412)
- [Meloxicam co-treated with the compound] results in increased activity of CASP9 protein (PMID 35920412)
- the compound inhibits the reaction [TNF protein results in increased expression of CCL2] (PMID 19967051)
- the compound promotes the reaction [Probucol inhibits the reaction [TNF protein results in increased expression of CCL2]] (PMID 19967051)
- Probucol promotes the reaction [the compound inhibits the reaction [TNF protein results in increased expression of CCL2]] (PMID 19967051)
- the compound promotes the reaction [CFTR protein affects the secretion of Chlorides] (PMID 12714375)
- the compound inhibits the reaction [TNF results in decreased phosphorylation of CREB1 protein] (PMID 12807996)
- iberiotoxin inhibits the reaction [the compound inhibits the reaction [TNF results in decreased phosphorylation of CREB1 protein]] (PMID 12807996)
- paxilline inhibits the reaction [the compound inhibits the reaction [TNF results in decreased phosphorylation of CREB1 protein]] (PMID 12807996)
- PTEN affects the reaction [the compound inhibits the reaction [TNF results in decreased phosphorylation of CREB1 protein]] (PMID 12807996)
- PTEN affects the reaction [iberiotoxin inhibits the reaction [the compound inhibits the reaction [TNF results in decreased phosphorylation of CREB1 protein]]] (PMID 12807996)
- copper protoporphyrin IX inhibits the reaction [the compound results in increased expression of HMOX1 protein] (PMID 21660147)
- HMOX1 mutant form inhibits the reaction [the compound inhibits the reaction [Lipopolysaccharides results in increased expression of IL1B protein]] (PMID 20131233)
- HMOX1 mutant form inhibits the reaction [the compound inhibits the reaction [Lipopolysaccharides results in increased expression of IL6 protein]] (PMID 20131233)
- HMOX1 mutant form inhibits the reaction [the compound inhibits the reaction [Lipopolysaccharides results in increased expression of TNF protein]] (PMID 20131233)
- HMOX1 protein promotes the reaction [the compound results in increased activity of PPARG protein] (PMID 21660147)
- HMOX1 results in increased susceptibility to the compound (PMID 20131233)
- NFE2L2 mutant form inhibits the reaction [the compound results in increased expression of HMOX1 protein] (PMID 20131233)
- zinc protoporphyrin inhibits the reaction [the compound results in increased expression of HMOX1 mRNA] (PMID 20131233, 21660147)
- zinc protoporphyrin inhibits the reaction [the compound results in increased expression of HMOX1 protein] (PMID 20131233, 21660147)
- the compound inhibits the reaction [Lipopolysaccharides results in increased expression of IL1B protein] (PMID 20131233)
- zinc protoporphyrin inhibits the reaction [the compound inhibits the reaction [Lipopolysaccharides results in increased expression of IL1B protein]] (PMID 20131233)
- the compound inhibits the reaction [Lipopolysaccharides results in increased expression of IL6 protein] (PMID 20131233)
- zinc protoporphyrin inhibits the reaction [the compound inhibits the reaction [Lipopolysaccharides results in increased expression of IL6 protein]] (PMID 20131233)
- [Meloxicam co-treated with the compound] results in decreased expression of MYC protein (PMID 35920412)
- NFE2L2 results in increased susceptibility to the compound (PMID 20131233)
- zinc protoporphyrin inhibits the reaction [the compound results in increased expression of NFKBIA protein] (PMID 20131233)
- the compound inhibits the reaction [Everolimus results in decreased expression of NOS3 protein] (PMID 19520256)
- the compound inhibits the reaction [Paclitaxel results in decreased expression of NOS3 protein] (PMID 19520256)
- the compound inhibits the reaction [Sirolimus results in decreased expression of NOS3 protein] (PMID 19520256)
- 2-chloro-5-nitrobenzanilide inhibits the reaction [the compound results in increased activity of PPARG protein] (PMID 21660147)
- zinc protoporphyrin inhibits the reaction [the compound results in increased activity of PPARG protein] (PMID 21660147)
- [Meloxicam co-treated with the compound] results in increased expression of and results in increased phosphorylation of PRKAA1 protein (PMID 35920412)
- the compound inhibits the reaction [TNF results in increased phosphorylation of PTEN protein] (PMID 12807996)
- iberiotoxin inhibits the reaction [the compound inhibits the reaction [TNF results in increased phosphorylation of PTEN protein]] (PMID 12807996)
- paxilline inhibits the reaction [the compound inhibits the reaction [TNF results in increased phosphorylation of PTEN protein]] (PMID 12807996)
- the compound inhibits the reaction [Lipopolysaccharides results in increased expression of RELA protein] (PMID 20131233)
- zinc protoporphyrin inhibits the reaction [the compound inhibits the reaction [Lipopolysaccharides results in increased expression of RELA protein]] (PMID 20131233)
- the compound inhibits the reaction [Everolimus results in decreased expression of SIRT1 protein] (PMID 19520256)
- the compound inhibits the reaction [Paclitaxel results in decreased expression of SIRT1 protein] (PMID 19520256)
- the compound inhibits the reaction [Sirolimus results in decreased expression of SIRT1 protein] (PMID 19520256)
- the compound inhibits the reaction [SLC22A2 protein results in increased uptake of 4-(4-dimethylaminostyryl)-1-methylpyridinium] (PMID 21599003)
- the compound inhibits the reaction [4-nitrobenzylthioinosine binds to SLC29A1 protein] (PMID 28041785)
- the compound inhibits the reaction [SLC29A1 protein results in increased uptake of Adenosine] (PMID 28041785)
- [the compound co-treated with Probucol] inhibits the reaction [Lipopolysaccharides results in increased expression of TNF protein] (PMID 19967051)
- the compound inhibits the reaction [Lipopolysaccharides results in increased expression of TNF protein] (PMID 20131233)
- the compound inhibits the reaction [TNF protein results in increased expression of VCAM1] (PMID 19967051)
- the compound promotes the reaction [Probucol inhibits the reaction [TNF protein results in increased expression of VCAM1]] (PMID 19967051)
- Probucol promotes the reaction [the compound inhibits the reaction [TNF protein results in increased expression of VCAM1]] (PMID 19967051)
- zinc protoporphyrin inhibits the reaction [the compound inhibits the reaction [Lipopolysaccharides results in increased expression of TNF protein]] (PMID 20131233)
- zinc protoporphyrin inhibits the reaction [the compound results in decreased susceptibility to TNF protein] (PMID 21660147)

Effects on cell and tissue processes:
- the compound inhibits the reaction [Lipopolysaccharides results in increased apoptotic DNA fragmentation], in Human Umbilical Vein Endothelial Cells (PMID 16822680)
- the compound inhibits the reaction [TNF results in increased apoptotic DNA fragmentation], in Neural Crest, Cell Line, Tumor (PMID 12807996)
- the compound inhibits the reaction [TNF results in increased apoptotic DNA fragmentation], in Human Umbilical Vein Endothelial Cells (PMID 16822680)
- the compound results in increased apoptotic DNA fragmentation, in Aorta, Myocytes, Smooth Muscle (PMID 10642304)
- iberiotoxin inhibits the reaction [the compound inhibits the reaction [TNF results in increased apoptotic DNA fragmentation]], in Neural Crest, Cell Line, Tumor (PMID 12807996)
- [the compound co-treated with Meloxicam] results in increased apoptotic process, in K562 Cells (PMID 35920412)
- the compound results in increased apoptotic process, in Synovial Membrane, Cells, Cultured (PMID 20131233)
- the compound results in increased apoptotic process, in Aorta, Myocytes, Smooth Muscle (PMID 10642304)
- the compound results in increased apoptotic process, in K562 Cells (PMID 35920412)
- KT 5720 inhibits the reaction [the compound results in increased apoptotic process], in Synovial Membrane, Cells, Cultured (PMID 20131233)
- the compound results in decreased cell cycle, in Synovial Membrane, Cells, Cultured (PMID 20131233)
- KT 5720 inhibits the reaction [the compound results in decreased cell cycle], in Synovial Membrane, Cells, Cultured (PMID 20131233)
- the compound inhibits the reaction [Lipopolysaccharides results in increased cell death], in Human Umbilical Vein Endothelial Cells (PMID 16822680)
- the compound inhibits the reaction [TNF results in increased cell death], in Neural Crest, Cell Line, Tumor (PMID 12807996)
- the compound inhibits the reaction [TNF results in increased cell death], in Neurons, Cell Line (PMID 12807996)
- the compound inhibits the reaction [TNF results in increased cell death], in Human Umbilical Vein Endothelial Cells (PMID 16822680)
- the compound inhibits the reaction [Glucose results in increased cell population proliferation], in Muscle, Smooth, Vascular, Cells, Cultured (PMID 15723965)
- the compound inhibits the reaction [[TNF co-treated with PTEN] results in decreased cell population proliferation], in Neuroglia, Cell Line, Tumor (PMID 12807996)
- the compound results in decreased cell population proliferation, in Synovial Membrane, Cells, Cultured (PMID 20131233)
- the compound inhibits the reaction [Everolimus results in increased cellular senescence], in Umbilical Veins, Endothelial Cells, Cells, Cultured (PMID 19520256)
- the compound inhibits the reaction [Sirolimus results in increased cellular senescence], in Umbilical Veins, Endothelial Cells, Cells, Cultured (PMID 19520256)
- the compound results in increased monoatomic ion transport, in Neural Crest, Cell Line, Tumor (PMID 12807996)
- [Meloxicam co-treated with the compound] results in decreased negative regulation of cell cycle G1/S phase transition, in K562 Cells (PMID 35920412)
- the compound inhibits the reaction [Lipopolysaccharides results in increased response to oxidative stress], in Human Umbilical Vein Endothelial Cells (PMID 16822680)
- the compound inhibits the reaction [Sirolimus results in increased response to oxidative stress], in Umbilical Veins, Endothelial Cells, Cells, Cultured (PMID 19520256)
- the compound inhibits the reaction [TNF protein results in increased response to oxidative stress], in Coronary Vessels, Endothelial Cells, Cell Line (PMID 19967051)
- the compound promotes the reaction [Probucol inhibits the reaction [Lipopolysaccharides results in increased response to oxidative stress]], in Coronary Vessels, Endothelial Cells, Cell Line (PMID 19967051)
- the compound results in decreased response to oxidative stress, in Human Umbilical Vein Endothelial Cells (PMID 18556572)

Compound: Cilostazol (MeSH D000077407)
